2-dehydro-3-deoxy-D-pentonate aldolase
KEGG ortholog K22397
Symbol: yjhH, yagE
EC: 4.1.2.28

## Reactions catalysed
  2-Dehydro-3-deoxy-D-xylonate <=> Pyruvate + Glycolaldehyde (R01782)

## Pathways
  Pentose and glucuronate interconversions (map00040)
  Metabolic pathways (map01100)

## Functional classification
  Enzymes > 4. Lyases > 4.1  Carbon-carbon lyases > 4.1.2  Aldehyde-lyases > 4.1.2.28  2-dehydro-3-deoxy-D-pentonate aldolase

## Genes in model organisms
  Escherichia coli K-12 MG1655: yagE, yjhH

## Cross-references
  COG: COG0329
  GO: 0047440

## References
  Liu H et al. Biosynthesis of ethylene glycol in Escherichia coli. Appl Microbiol Biotechnol 97:3409-17 (2013) PMID:23233208
